MNXR164702: reaction in the MetaNetX namespace

Reaction: streptovaricin C (MNXM819243) = 7,8-didehydro-3-methylprostreptovaricin (MNXM819266)
Not balanced or not checked.

The same reaction in each source database:
- MetaCyc RXN-20275: 7,8-didehydro-3-methylprostreptovaricin => streptovaricin C
